Pathway: phosphatidylethanolamine biosynthesis
Organism: Dinoroseobacter shibae (strain DSM 16493 / NCIMB 14021 / DFL 12)

Class: Phospholipid metabolism

Sub-pathway: phosphatidylethanolamine from CDP-diacylglycerol
Step 2 of 2: Phosphatidylserine decarboxylase proenzyme, gene psd (Dshi_2714), UniProt A8LIK6, EC 4.1.1.65
  a 1,2-diacyl-sn-glycero-3-phospho-L-serine + H(+) = a 1,2-diacyl-sn-glycero-3-phosphoethanolamine + CO2 [RHEA:20828]
  Cofactors: pyruvate
  Location: Cell membrane; Peripheral membrane protein
  Evidence for the pathway: by sequence model
